LPS lipid A biosynthesis in Psychrobacter sp. (strain PRwf-1)

Class: Bacterial outer membrane biogenesis

Member: Bifunctional protein GlmU, gene glmU (PsycPRwf_2281), UniProt A5WHT0, EC 2.7.7.23, 2.3.1.157
  alpha-D-glucosamine 1-phosphate + acetyl-CoA = N-acetyl-alpha-D-glucosamine 1-phosphate + CoA + H(+) [RHEA:13725]
  N-acetyl-alpha-D-glucosamine 1-phosphate + UTP + H(+) = UDP-N-acetyl-alpha-D-glucosamine + diphosphate [RHEA:13509]
  Cofactors: Mg(2+)
  Location: Cytoplasm
  Evidence for the pathway: by sequence model
